Pathway: coenzyme A biosynthesis
Organism: Flavobacterium johnsoniae (strain ATCC 17061 / DSM 2064 / JCM 8514 / BCRC 14874 / CCUG 350202 / NBRC 14942 / NCIMB 11054 / UW101) (Cytophaga johnsonae)

Class: Cofactor biosynthesis

Sub-pathway: CoA from (R)-pantothenate
Step 1 of 5: Type III pantothenate kinase, gene coaX (Fjoh_1411), UniProt A5FK26, EC 2.7.1.33
  (R)-pantothenate + ATP = (R)-4'-phosphopantothenate + ADP + H(+) [RHEA:16373]
  Cofactors: NH4(+), K(+)
  Location: Cytoplasm
  Function: Catalyzes the phosphorylation of pantothenate (Pan), the first step in CoA biosynthesis.
  Evidence for the pathway: by sequence model
Step 4 of 5: Phosphopantetheine adenylyltransferase, gene coaD (Fjoh_2616), UniProt A5FGN1, EC 2.7.7.3
  (R)-4'-phosphopantetheine + ATP + H(+) = 3'-dephospho-CoA + diphosphate [RHEA:19801]
  Cofactors: Mg(2+)
  Location: Cytoplasm
  Evidence for the pathway: by sequence model
